PDCD11: pathway-derived functional interactions
Reactome functional interaction network. Organism: Homo sapiens.

PDCD11 is acted on by [activation, catalysis] EXOSC10, EXOSC5, MTREX, XRN2.
PDCD11 is acted on by [activation, same complex, shared input] FCF1, HEATR1, NOL11, NOL6, RPS14, RPS2, RPS6, RPS7, RPS9, RRP36, RRP7A, UTP15, UTP18, UTP4, WDR43, WDR75.
PDCD11 is acted on by [activation] BOP1, FTSJ3, NCL, NIP7, NOL12, RBM28, RPS11, RPS13, RPS15A, RPS16, RPS23, RPS24, RPS27, RPS27L, RPS28, RPS3A, RPS5, RPS8, RRP1.
PDCD11 is acted on by [catalysis] C1D, EXOSC1, EXOSC2, EXOSC3, EXOSC4, EXOSC6, EXOSC7, EXOSC8, EXOSC9, MPHOSPH6.
PDCD11 is functionally linked, without direction, to [same complex] BMS1, DCAF13, DDX47, DDX49, DDX52, DHX37, EMG1, FBL, IMP3, IMP4, KRR1, MPHOSPH10, NOC4L, NOP14, NOP56, NOP58, PWP2, RCL1, RRP9, SNU13, TBL3, UTP11, UTP14A, UTP20, UTP25, UTP3, UTP6, WDR3, WDR36, WDR46.